# dre-miR-430a-3p

Organism: Danio rerio
Source: miRTarBase
Content: experimentally tested microRNA to target interactions; genes are those of the organism named

Repressed targets with strong evidence (6):
- ackr3a (atypical chemokine receptor 3a): GFP reporter assay, In situ hybridization, Microarray, qRT-PCR; PMID 21258340
- cxcl12a (C-X-C motif chemokine ligand 12a): GFP reporter assay, In situ hybridization, Microarray, qRT-PCR; GFP reporter assay, In situ hybridization, Microarray, qRT-PCR, Other; PMID 21258340, 23382464
- gstm.1 (glutathione S-transferase mu, tandem duplicate 1): GFP reporter assay; PMID 16484454
- nme2b.1 (NME/NM23 nucleoside diphosphate kinase 2b, tandem duplicate 1): GFP reporter assay (site TTCGTTTCATCTCGTCTTTTCTCAAGCACTTG, TTCGTTTCATCTCGTCTTTTCTCAAGGTCTTG); PMID 16484454
- parn (poly(A)-specific ribonuclease (deadenylation nuclease)): GFP reporter assay (site GTAATCAACAGCCAATCAGAAGAAAGCACTTA, GTAATCAACAGCCAATCAGAAGAAAGGTCTTA); PMID 16484454
- sdr16c5b (short chain dehydrogenase/reductase family 16C, member 5b): GFP reporter assay (site TTAGAACAAATACAGTATCCAAAACGCACTTC, TTAGAACAAATACAGTATCCAAAACGGTCTTC); PMID 16484454
